Water Pollutants, Chemical
Electrophorus electricus, Comparative Toxicogenomics Database, MeSH D014874

Water Pollutants, Chemical results in decreased activity of protein:
- ACHE (PMID 22115844)
